C1QL3 (Homo sapiens): relations recorded in Comparative Toxicogenomics Database

C1QL3 is affected by Licochalcone B [PMID 33647349]; Resveratrol [PMID 23557933]; cadmium atom [PMID 24376830]; copper(II) sulfate [PMID 19549813]; silicon dioxide [PMID 23806026]; triclosan [PMID 30510588]; valproic acid [PMID 29154799].